Organism: Mus musculus
Source: CORUM
Purification: comigration in non denaturing gel electrophoresis
Reference: PMID 7744842

Subunits (2):
- Ces1e (carboxylesterase 1E): Carboxylesterase 1E
- Gusb (glucuronidase, beta): Beta-glucuronidase 

Complex: Egasyn-glucuronidase complex
A region including the serpin-like sequence in the glucuronidase propeptide is essential for complex formation with egasyn and ER retention of glucuronidase.
Functions: endoplasmic reticulum
